BioModels MODEL2463576061: Oda2005_EGFR (part 3 of 3)

Publication: PMID 16729045

105. re126: nuc.ERK1 (phosphorylated, phosphorylated) [default] => nuc.ERK1 [default]
   catalyst: MKP
   MKP: PMID: 8221888 PMID: 8570188
106. re128: c-Myc [default] => c-Myc (phosphorylated, phosphorylated) [default]
   catalyst: nuc.ERK1 (phosphorylated, phosphorylated) [default]
   nuc.ERK1: PMID: 1748630 PMID: 1651323 PMID: 8386367 nuc.ERK2: PMID: 1748630 PMID: 1651323 PMID: 8386367
107. re130 (known transition omitted): p21 [default] (gene) => m.p21
   modifiers: c-Myc (phosphorylated, phosphorylated) [default], p53 (phosphorylated) [default], nuc.STAT3 (phosphorylated)
   active c-Myc: PMID: 10920185 PMID: 12565816 active p53: PMID: 8242752 PMID: 11495913 nuc.STAT3: PMID: 14750954
108. re131 (known transition omitted): p15 [default] (gene) => m.p15
   modifier: c-Myc (phosphorylated, phosphorylated) [default]
   active c-Myc: PMID: 10454538 PMID: 12565816
109. re133: PI3,4,5-P_sub_3 => PI3,4P_sub_2
   catalyst: SHIP2
   SHP2: PMID: 12829245 PMID: 15276015 PMID: 11395417
110. re134: PI3,4,5-P_sub_3 => PI4,5-P_sub_2
   catalyst: PTEN
   PTEN: PMID: 12829245 PMID: 15276015 PMID: 11395417
111. re135: PI4,5-P_sub_2 => PI3,4,5-P_sub_3
   catalysts: Complex(PI3K(p85)_br_@Gab1._br_Y446/472/589P/active_br_PI3K(p110)), Complex(PI3K(p85)_br_@GTP-Ras/active_br_PI3K(p110))
   active PI3K: PMID: 8399352 PMID: 10358929 PMID: 12829245 PMID: 15276015 PMID: 11395417
112. re136: PI4-P => PI4,5-P_sub_2
   catalyst: active_br_PI5K
   active PI5K: PMID: 15276015 PMID: 11395417 PMID: 10358929
113. re137: Complex(PI3K(p110)/PI3K(p85)) => Complex(PI3K(p85)_br_@GTP-Ras/active_br_PI3K(p110))
   catalyst: Complex(GTP/Ras)
   GTP+Ras: PMID: 14663478 PMID: 9529605 PMID: 11395417 PMID: 12006650 PMID: 10740269
114. re138 (transport): PKB/Akt => PKB/Akt_br_@PI3,4,5-P_sub_3 [default]
   catalyst: PI3,4,5-P_sub_3
   PI3 PMID: 4 PMID: 5P3: PMID: 12829245 PMID: 15276015
115. re139: PKB/Akt_br_@PI3,4,5-P_sub_3 [default] => PKB/Akt_br_@PI3,4,5-P_sub_3 (phosphorylated) [default]
   possible catalysts: PKB/Akt_br_@PI3,4,5-P_sub_3 [default], active_br_PDK2
   autophosphorylation: PMID: 12829245 active PDK2: PMID: 12829245
116. re141: PKB/Akt_br_@PI3,4,5-P_sub_3 (phosphorylated) [default] => active_br_PKB/Akt (phosphorylated, phosphorylated)
   catalyst: active_br_PDK1 (phosphorylated)
   active PDK1: PMID: 9368760 PMID: 10021376 PMID: 12829245
117. re142 (transport): PDK1 => active_br_PDK1 (phosphorylated)
   catalysts: PI3,4,5-P_sub_3, PDK1
   PI3 PMID: 4 PMID: 5P3: PMID: 12829245 PMID: 15276015 autophosphorylation: PMID: 10455013
118. re143: PKC => active_br_PKC
   catalysts: active_br_PDK1 (phosphorylated), DAG
   active PDK1: PMID: 10021376 PMID: 15209377 DAG: PMID: 9601053
119. re144 (dissociation): PI4,5-P_sub_2 => DAG + IP3
   catalysts: PLC_gamma__br_@EGFR._br_Y992/1173P (phosphorylated, phosphorylated, phosphorylated, phosphorylated), active_br_truncated_br_PLC_beta, active_br_PLC_beta
   active PLCbeta: PMID: 12790797 active truncated PLCbeta: PMID: 12790797 PLCgamma: PMID: 10579907
120. re145: PI5K => active_br_PI5K
   catalyst: phosphatidic_br_acid
   phosphatidic acid: PMID: 1313792 PMID: 12790797
121. re146: IP_sub_3_endsub_R [ER] => IP_sub_3_endsub_R (phosphorylated) [ER]
   catalysts: IP3, active_br_PKA
   active PKA: PMID: 12167631 IP3: PMID: 12167631
122. re147: IP_sub_3_endsub_R (phosphorylated) [ER] => IP_sub_3_endsub_R [ER]
   catalysts: PP2A [ER], PP1 [ER]
   PP1: PMID: 12167631 PP2A: PMID: 12167631
123. re148 (transport): ER._br_Ca_super_2+ => cyt._br_Ca_super_2+
   catalysts: IP_sub_3_endsub_R (phosphorylated) [ER], RYR (phosphorylated)
   IP3R: PMID: 12167631 PMID: 9488697 RYR: PMID: 15709678 PMID: 12475791
124. re149 (transport): cyt._br_Ca_super_2+ => ER._br_Ca_super_2+
   catalyst: SERCA (phosphorylated) [ER]
   SERCA: PMID: 9202841 PMID: 7929371
125. re153: SERCA [ER] => SERCA (phosphorylated) [ER]
   catalyst: Complex(CaM/cyt._br_Ca_super_2+/CaMK) (phosphorylated) [default]
   Ca+CaM+CaMKII: PMID: 15709678 PMID: 7929371
126. re154 (dissociation): Complex(RYR/FKBP) + cADPR => Complex(cADPR/FKBP) + RYR (phosphorylated)
   catalysts: Complex(CaM/cyt._br_Ca_super_2+/CaMK) (phosphorylated) [default], active_br_PKA
   active PKA: PMID: 12790797 PMID: 9488697 PMID: 11694504 PMID: 15709678 Ca+CaM+CaMKII: PMID: 12790797 PMID: 15709678 FKBP: 15709678 cADPR: PMID: 12475791 PMID: 9013543
127. re155: NAD_super_+ => cADPR
   catalyst: CD38
   CD38: PMID: 12475791
128. re156: cADPR => ADPR
   inhibitor: ATP
   catalyst: CD38
   CD38: PMID: 12475791 ATP: PMID: 12475791
129. re157 (heterodimer association): cyt._br_Ca_super_2+ + CaM => Complex(CaM/cyt._br_Ca_super_2+)
   PMID: 14652114
130. re159 (dissociation): phosphatidyl_br_choline => choline + phosphatidic_br_acid
   catalyst: active_br_PLD
   active PLD: PMID: 15150446
131. re160: PLD [default] => active_br_PLD
   catalyst: Complex(GTP/RhoA) [default]
   possible catalyst: active_br_PKC
   GTP+RhoA: PMID: 9013646 PMID: 9395408 PMID: 15150446 PMID: 12401203 active PKC: PMID: 9013646 PMID: 9395408 PMID: 15150446 PMID: 12401203
132. re161: active_br_PLD => PLD (phosphorylated) [default]
   catalyst: active_br_PKA
   active PKA: PMID: 15150446
133. re162: Complex(GTP/RhoA) [default] => Complex(GDP/RhoA) + Pi
   catalyst: Complex(GTP/RhoA) [default]
134. re164: Complex(GDP/RhoA) + GTP => Complex(GTP/RhoA) [default] + GDP
   catalyst: active_br_LARG
   active LARG: PMID: 12771155
135. re165: LARG => active_br_LARG
   catalysts: Complex(GTP/G_alpha_ _sub_q), Complex(GTP/G_alpha_ _sub_12/13)
   Galpha q: PMID: 12790797 PMID: 12771155 Galpha12/13: PMID: 12515866 PMID: 12771155
136. re166: Complex(GTP/RhoA) [default] => Complex(GTP/RhoA) (phosphorylated) [default]
   catalyst: active_br_PKA
   active PKA: PMID: 15150446
137. re167: Complex(R/PKA) + cAMP => active_br_PKA + Complex(cAMP/R)
   PMID: 7803765
138. re168: ATP => cAMP
   catalysts: active_br_adenylyl_br_cyclase, active_br_adenylyl_br_cyclase II
   active adenylyl cyclase: PMID: 14519441 active adenylyl cyclase II: PMID: 14519441
139. re169: adenylyl_br_cyclase II => active_br_adenylyl_br_cyclase II
   catalysts: Complex(G_beta/G_gamma)
   Gbetagamma: PMID: 14519441
140. re170: adenylyl_br_cyclase => active_br_adenylyl_br_cyclase
   inhibitor: Complex(GTP/G_alpha_ _sub_i)
   catalyst: Complex(GTP/G_alpha_ _sub_s)
   Galpha s: PMID: 14519441 Galpha i: PMID: 14519441
141. re171: PLC_beta [default] => active_br_PLC_beta
   catalysts: Complex(G_beta/G_gamma), Complex(GTP/G_alpha_ _sub_q)
   Gbetagamma: PMID: 8245028 PMID: 8387502 PMID: 12790797 Galpha q: PMID: 8245028 PMID: 8387502 PMID: 12790797
142. re172: truncated_br_PLC_beta [default] => active_br_truncated_br_PLC_beta
   catalysts: Complex(G_beta/G_gamma), Complex(GTP/G_alpha_ _sub_q)
   Gbetagamma: PMID: 8245028 PMID: 8387502 PMID: 12790797 Galpha q: PMID: 8245028 PMID: 8387502 PMID: 12790797
143. re173: active_br_PLC_beta => PLC_beta (phosphorylated) [default]
   catalyst: active_br_PKA
   inhibitors: Complex(G_beta/G_gamma)
   Gbetagamma: PMID: 9307019 PMID: 12790797 active PKA: PMID: 10893237 PMID: 12790797
144. re174: active_br_truncated_br_PLC_beta => truncated_br_PLC_beta (phosphorylated) [default]
   catalyst: active_br_PKA
   inhibitors: Complex(G_beta/G_gamma)
   Gbetagamma: PMID: 9307019 PMID: 12790797 active PKA: PMID: 10893237 PMID: 12790797
145. re175 (truncation): PLC_beta [default] => ? + truncated_br_PLC_beta [default]
   catalyst: Complex(active_br_calpain/cyt._br_Ca_super_2+)
   active calpain: PMID: 8131842
146. re176 (heterodimer association): cyt._br_Ca_super_2+ + calpain => Complex(active_br_calpain/cyt._br_Ca_super_2+)
147. re177 (heterodimer association): LPA_sub_1 + LPA => Complex(LPA/active_br_LPA_sub_1)
   PMID: 11875501
148. re178 (heterodimer association): LPA_sub_2 + LPA => Complex(LPA/active_br_LPA_sub_2)
   PMID: 11875501
149. re179 (dissociation): Complex(GDP/G_alpha_ _sub_i/G_beta/G_gamma) + GTP => Complex(G_beta/G_gamma) + Complex(GTP/G_alpha_ _sub_i) + GDP
   catalysts: Complex(LPA/active_br_LPA_sub_1), Complex(PGE_sub_2/active_br_EP3), Complex(S1P/active_br_S1P_sub_1), Complex(S1P/active_br_S1P_sub_2/3)
   GPCR: PMID: 9660746 PMID: 7834744 PMID: 11941304 PMID: 12354102
150. re180 (heterodimer association): Complex(GDP/G_alpha_ _sub_i) + Complex(G_beta/G_gamma) => Complex(GDP/G_alpha_ _sub_i/G_beta/G_gamma)
   PMID: 7834744 PMID: 11941304 PMID: 12354102
151. re181: Complex(GTP/G_alpha_ _sub_i) => Complex(GDP/G_alpha_ _sub_i) + Pi
   catalysts: Complex(GTP/G_alpha_ _sub_i), RGS7, Complex(CaM/cyt._br_Ca_super_2+/active_br_RGS4)
   RGS4: PMID: 14607243 PMID: 11356902 RGS7: PMID: 14607243 PMID: 11356902 PMID: 10862767 Galpha: PMID: 7834744 PMID: 11941304 PMID: 12354102
152. re182 (dissociation): Complex(GDP/G_alpha_ _sub_12/13/G_beta/G_gamma) + GTP => Complex(GTP/G_alpha_ _sub_12/13) + Complex(G_beta/G_gamma) + GDP
   catalysts: Complex(LPA/active_br_LPA_sub_1), Complex(S1P/active_br_S1P_sub_2/3)
   GPCR: PMID: 9660746 PMID: 7834744 PMID: 11941304
153. re183 (heterodimer association): Complex(GDP/G_alpha_ _sub_12/13) + Complex(G_beta/G_gamma) => Complex(GDP/G_alpha_ _sub_12/13/G_beta/G_gamma)
   PMID: 7834744 PMID: 11941304
154. re184: Complex(GTP/G_alpha_ _sub_12/13) => Complex(GDP/G_alpha_ _sub_12/13) + Pi
   catalyst: Complex(GTP/G_alpha_ _sub_12/13)
   Galpha: PMID: 7834744 PMID: 11941304
155. re185 (heterodimer association): Complex(GDP/G_alpha_ _sub_q) + Complex(G_beta/G_gamma) => Complex(GDP/G_alpha_ _sub_q/G_beta/G_gamma)
   PMID: 7834744 PMID: 11941304 PMID: 12354102
156. re186 (dissociation): Complex(GDP/G_alpha_ _sub_q/G_beta/G_gamma) + GTP => Complex(G_beta/G_gamma) + Complex(GTP/G_alpha_ _sub_q) + GDP
   catalysts: Complex(LPA/active_br_LPA_sub_2), Complex(S1P/active_br_S1P_sub_2/3)
   GPCR: PMID: 9660746 PMID: 7834744 PMID: 11941304 PMID: 12354102
157. re187: Complex(GTP/G_alpha_ _sub_q) => Complex(GDP/G_alpha_ _sub_q) + Pi
   catalysts: Complex(GTP/G_alpha_ _sub_q), RGS7, Complex(CaM/cyt._br_Ca_super_2+/active_br_RGS4)
   RGS4: PMID: 14607243 PMID: 11356902 RGS7: PMID: 14607243 PMID: 11356902 Galpha: PMID: 7834744 PMID: 11941304 PMID: 12354102
158. re188 (dissociation): Complex(GDP/G_alpha_ _sub_s/G_beta/G_gamma) + GTP => Complex(G_beta/G_gamma) + Complex(GTP/G_alpha_ _sub_s) + GDP
   catalysts: Complex(LPA/active_br_LPA_sub_2), Complex(PGE_sub_2/active_br_EP2/4)
   GPCR: PMID: 9660746 PMID: 7834744 PMID: 11941304 PMID: 12354102
159. re189 (heterodimer association): Complex(GDP/G_alpha_ _sub_s) + Complex(G_beta/G_gamma) => Complex(GDP/G_alpha_ _sub_s/G_beta/G_gamma)
   PMID: 7834744 PMID: 11941304 PMID: 12354102
160. re190: Complex(GTP/G_alpha_ _sub_s) => Complex(GDP/G_alpha_ _sub_s) + Pi
   catalyst: Complex(GTP/G_alpha_ _sub_s)
   Galpha: PMID: 7834744 PMID: 11941304 PMID: 12354102
161. re191 (heterodimer association): RGS7 + 14-3-3 => Complex(14-3-3/RGS7) (phosphorylated)
   PMID: 14607243 PMID: 10862767
162. re192 (heterodimer association): Complex(CaM/cyt._br_Ca_super_2+) + RGS4 => Complex(CaM/cyt._br_Ca_super_2+/active_br_RGS4)
   PMID: 14607243
163. re197 (known transition omitted): m.p21 => p21 [default] (protein)
164. re198 (known transition omitted): m.p15 => p15 [default] (protein)
165. re201 (inhibition): p53 [default] (protein) => cell cycle_br_progression
166. re217 (heterodimer association): PGE_sub_2 + EP3 => Complex(PGE_sub_2/active_br_EP3)
   PMID: 11875501
167. re218 (heterodimer association): PGE_sub_2 + EP2/4 => Complex(PGE_sub_2/active_br_EP2/4)
   PMID: 11875501
168. re219 (heterodimer association): S1P_sub_1 + S1P => Complex(S1P/active_br_S1P_sub_1)
   PMID: 11185956
169. re220 (heterodimer association): S1_sub_2/3 + S1P => Complex(S1P/active_br_S1P_sub_2/3)
   PMID: 11185956
170. re221 (heterodimer association): c-Src + active_br_Pyk2 (phosphorylated) => Complex(active_br_c-Src/active_br_Pyk2) (phosphorylated)
   PMID: 8849729 PMID: 11252954
171. re222: ADAMs => active_br_ADAMs (phosphorylated)
   possible catalyst: Complex(active_br_c-Src/active_br_Pyk2) (phosphorylated)
   active c-Src (@Grb2): PMID: 11741929
172. re223 (truncation): pro HB-EGF => ? + HB-EGF
   catalyst: active_br_ADAMs (phosphorylated)
   active ADAMs: PMID: 10622253 PMID: 15337756
173. re224: HB-EGF => ErbB1_br_ligand [default]
   HB-EGF: PMID: 10622253 PMID: 11252954
174. re225 (transport): Grb2 [ ] => Grb2_br_@ErbB2_br_Y1139P
   catalyst: active_br_ErbB2 (phosphorylated, phosphorylated, phosphorylated, phosphorylated, phosphorylated)
   active ErbB2: PMID: 7478576
175. re226 (transport): Chk => Chk_br_@ErbB2_br_Y1248P
   catalyst: active_br_ErbB2 (phosphorylated, phosphorylated, phosphorylated, phosphorylated, phosphorylated)
   active ErbB2: PMID: 9461599
176. re227: Shc [ ] => Shc_br_@ErbB2_br_Y1196/1221/22P (phosphorylated)
   catalyst: active_br_ErbB2 (phosphorylated, phosphorylated, phosphorylated, phosphorylated, phosphorylated)
   active ErbB2: PMID: 7478576
177. re228 (transport): PI3K(p85) [ ] => PI3K(p85)@ErbB3_br_Y1035/1178/1203/05_br_1241/1257/1270P
   catalyst: Complex(NRG-1 biregulin_br_NRG-2 / heregulin/active_br_ErbB3) (phosphorylated, phosphorylated, phosphorylated, phosphorylated, phosphorylated, phosphorylated, phosphorylated, phosphorylated, phosphorylated)
   active ErbB3: PMID: 8026468
178. re229: Shc [ ] => Shc_br_@ErbB3_br_Y1309P (phosphorylated)
   catalyst: Complex(NRG-1 biregulin_br_NRG-2 / heregulin/active_br_ErbB3) (phosphorylated, phosphorylated, phosphorylated, phosphorylated, phosphorylated, phosphorylated, phosphorylated, phosphorylated, phosphorylated)
   active ErbB3: PMID: 8026468
179. re230 (transport): Grb7 => Grb7@ErbB3_br_Y1180/1243P
   catalyst: Complex(NRG-1 biregulin_br_NRG-2 / heregulin/active_br_ErbB3) (phosphorylated, phosphorylated, phosphorylated, phosphorylated, phosphorylated, phosphorylated, phosphorylated, phosphorylated, phosphorylated)
   active ErbB3: PMID: 9516479
180. re231: Shc [ ] => Shc_br_@ErbB4_br_Y1188/1242P (phosphorylated)
   catalyst: Complex(active_br_ErbB4/HB-EGF / NRG-1 / 2 / 3 / 4_br_betacellulin / epiregulin) (phosphorylated, phosphorylated, phosphorylated)
   ErbB4: PMID: 8617750
181. re232 (transport): PI3K(p85) [ ] => PI3K(p85)_br_@ErbB4_br_Y1056P
   catalyst: Complex(active_br_ErbB4/HB-EGF / NRG-1 / 2 / 3 / 4_br_betacellulin / epiregulin) (phosphorylated, phosphorylated, phosphorylated)
   ErbB4: PMID: 10353604
182. re233: Complex(ErbB1_br_ligand/active_br_EGFR) (phosphorylated, phosphorylated, phosphorylated, phosphorylated, phosphorylated, phosphorylated, phosphorylated, phosphorylated, phosphorylated, phosphorylated) [default] => mitogenesis
   PMID: 9990038
183. re234: Complex(ErbB1_br_ligand/active_br_EGFR) (phosphorylated, phosphorylated, phosphorylated, phosphorylated, phosphorylated, phosphorylated, phosphorylated, phosphorylated, phosphorylated, phosphorylated) [default] => tumorigenesis
   PMID: 9990038
184. re235: Complex(ErbB1_br_ligand/active_br_EGFR) (phosphorylated, phosphorylated, phosphorylated, phosphorylated, phosphorylated, phosphorylated, phosphorylated, phosphorylated, phosphorylated, phosphorylated) [default] => Complex(ErbB1_br_ligand/active_br_EGFR) (phosphorylated, phosphorylated, phosphorylated, phosphorylated, phosphorylated, phosphorylated) [default]
   catalyst: PP2
   PP2: PMID: 14750954
185. re236 (known transition omitted): cyclin D => m.cyclin D
   modifiers: E2F, nuc.c-Jun (phosphorylated, phosphorylated) [default] (s194), CREB (phosphorylated) [default], nuc.STAT3 (phosphorylated)
   CREB: PMID: 10066798 PMID: 12459251 nuc.STAT3: PMID: 10458605 PMID: 12459251 nuc.c-Jun: PMID: 10790372 PMID: 12459251 E2F: PMID: 9584162 PMID: 12459251
186. re237 (known transition omitted): m.cyclin D => Cyclin D
187. re238 (known transition omitted): cyclin E => m.cyclin E
   modifier: E2F
   E2F: PMID: 8668155 PMID: 12760379 PMID: 11960696
188. re239 (known transition omitted): m.cyclin E => Cyclin E [default]
189. re242 (heterodimer association): Cyclin D + Cdk4/6 => Complex(Cdk4/6/Cyclin D)
   inhibitor: p15 [default] (protein)
   binding: PMID: 8302605 PMID: 12459251 PMID: 8513492 p15: PMID: 8078588 PMID: 7624138 PMID: 7758941
190. re248: p53 (phosphorylated) [default] => apoptosis
191. re249: Complex(Cdk4/6/Cyclin D) => Complex(Cyclin D/Cdk4/6) (phosphorylated)
   catalyst: CAK
   CAK: PMID: 8139570
192. re250 (dissociation): Complex(Rb/E2F) => Rb (phosphorylated) + E2F
   catalysts: Complex(Cyclin D/Cdk4/6) (phosphorylated), Complex(Cyclin E/Cdk2) (phosphorylated) [default]
   Cdk2+Cyclin E: PMID: 10499802 PMID: 12459251 PMID: 11960696 Cdk4+Cyclin D: PMID: 12459251 PMID: 11960696 dissociation: PMID: 12459251 PMID: 12459251 PMID: 11960696 PMID: 1828392 PMID: 7596417
193. re255: Cyclin E (phosphorylated) [default] => a646_degraded
   catalyst: SCF_super_Fbw7
   degradation: PMID: 12459251 PMID: 8769642 PMID: 8861947 SCFFbw7: PMID: 11533444
194. re259: active_br_PKB/Akt (phosphorylated, phosphorylated) => PKB/Akt_br_@PI3,4,5-P_sub_3 (phosphorylated) [default]
   catalyst: PP2A [default]
   PP2A: PMID: 10995457 PMID: 15276015
195. re260: PKB/Akt_br_@PI3,4,5-P_sub_3 (phosphorylated) [default] => PKB/Akt_br_@PI3,4,5-P_sub_3 [default]
   catalyst: PP2A [default]
   PP2A: PMID: 10995457 PMID: 15276015
196. re261 (heterodimer association): Complex(CaM/cyt._br_Ca_super_2+) + CaMK => Complex(CaM/cyt._br_Ca_super_2+/CaMK) [default]
   PMID: 14652114
197. re262: Complex(CaM/cyt._br_Ca_super_2+/CaMK) [default] => Complex(CaM/cyt._br_Ca_super_2+/CaMK) (phosphorylated) [default]
   catalyst: Complex(CaM/cyt._br_Ca_super_2+/CaMK) [default]
   Ca+CaM+CaMKII: PMID: 14652114
198. re263: Complex(CaM/cyt._br_Ca_super_2+/CaMK) (phosphorylated) [default] => Complex(CaM/cyt._br_Ca_super_2+/CaMK) [default]
   catalysts: PP1 [default], PP2A [default]
   PP1: PMID: 14652114 PP2A: PMID: 14652114
199. re266 (heterodimer association): Cdk2 + Cyclin E [default] => Complex(Cyclin E/Cdk2) [default]
   binding: PMID: 1388288 PMID: 11082295 PMID: 8513492
200. re268: Complex(Cyclin E/Cdk2) [default] => Complex(Cyclin E/Cdk2) (phosphorylated) [default]
   inhibitor: p27 [default]
   catalyst: CAK
   CAK: PMID: 1396589 PMID: 12459251 p27: PMID: 12760379 PMID: 7758941
201. re269 (dissociation): Complex(Cyclin E/Cdk2) (phosphorylated) [default] => Cdk2 + Cyclin E (phosphorylated) [default]
   catalyst: Complex(Cyclin E/Cdk2) (phosphorylated) [default]
   Cdk2: PMID: 8769642 PMID: 8861947
202. re270: Complex(Cyclin E/Cdk2) (phosphorylated) [default] => cell cycle_br_progression
203. re271: p27 [default] => p27 (phosphorylated) [default]
   catalyst: Complex(Cyclin E/Cdk2) (phosphorylated) [default]
   Cdk2+Cyclin E: PMID: 9192873 PMID: 15082919
204. re272: p27 (phosphorylated) [default] => a687_degraded
   degradation: PMID: 7624798 PMID: 15082919 PMID: 9311993
205. re273 (heterodimer association): Complex(Cdk4/6/Cyclin D) + p21 [default] (protein) => Complex(p21/Cyclin D/Cdk4/6)
   PMID: 7626805 PMID: 10439039 PMID: 12459251 PMID: 7758941
206. re274: STAT1 [default] => STAT1 (phosphorylated) [default]
   catalysts: active c-Src_br_@Pyk2.Y402P, Complex(ErbB1_br_ligand/active_br_EGFR) (phosphorylated, phosphorylated, phosphorylated, phosphorylated, phosphorylated, phosphorylated) [default]
   active EGFR: PMID: 8378775 PMID: 9287210 active c-Src: PMID: 10358079
207. re275: STAT3 [default] => STAT3 (phosphorylated) [default]
   catalysts: Complex(ErbB1_br_ligand/active_br_EGFR) (phosphorylated, phosphorylated, phosphorylated, phosphorylated, phosphorylated, phosphorylated, phosphorylated, phosphorylated, phosphorylated, phosphorylated) [default], Complex(ErbB1_br_ligand/active_br_EGFR) (phosphorylated, phosphorylated, phosphorylated, phosphorylated, phosphorylated, phosphorylated) [default], active c-Src_br_@Pyk2.Y402P
   inhibitor: KDI1
   active EGFR: PMID: 14750954 PMID: 8140422 PMID: 9287210 active c-Src: PMID: 14963038 PMID: 7541555 PMID: 10358079 KDI1: PMID: 12842895
208. re276: STAT1 (phosphorylated) [default] => active_br_STAT1 (phosphorylated)
   PMID: 9287210
209. re277: STAT3 (phosphorylated) [default] => active_br_STAT3 (phosphorylated)
   PMID: 9287210
210. re278 (transport): active_br_STAT3 (phosphorylated) => nuc.STAT3 (phosphorylated)
   PMID: 9287210
211. re279 (transport): active_br_STAT1 (phosphorylated) => nuc.STAT1 (phosphorylated) [default]
   PMID: 9287210
212. re280: nuc.STAT3 (phosphorylated) => target genes_br_transcription
213. re281: nuc.STAT1 (phosphorylated) [default] => target genes_br_transcription
214. re282: nuc.STAT1 (phosphorylated) [default] => nuc.STAT1 [default]
   catalyst: SHP2
   SHP-2: PMID: 12270932
215. re285: pl.m.Raf-1 (phosphorylated, phosphorylated, phosphorylated, phosphorylated) [default] => pl.m.Raf-1 (phosphorylated, phosphorylated, phosphorylated, phosphorylated, phosphorylated) [default]
   catalyst: active_br_PKB/Akt (phosphorylated, phosphorylated)
   active PKB/Akt: PMID: 11023813 PMID: 14663478 PMID: 10576742 PMID: 11443134
216. re286: pl.m.Raf-1 (phosphorylated, phosphorylated) [default] => pl.m.Raf-1 (phosphorylated, phosphorylated, phosphorylated, phosphorylated) [default]
   possible catalyst: unidentified_br_S/T kinase(s)
   unidentified S/T kinase(s): PMID: 12551923
217. re287: pl.m.Raf-1 [default] => pl.m.Raf-1 (phosphorylated, phosphorylated) [default]
   catalysts: Complex(Grb2_br_@EGFR._br_Y1068/1086P/PAK1_br_@GTP-Rac_br_or Cdc42) (phosphorylated) [default], active_br_c-Src [default]
   active c-Src: PMID: 7517401 PMID: 11376654 PMID: 11023813 PMID: 12551923 PMID: 10205168 active PAK1: PMID: 11376654 PMID: 11023813 PMID: 12551923 PMID: 10205168
218. re288: PDK1 => active_br_PDK1 (phosphorylated)
   catalyst: PDK1
   autophosphorylation: PMID: 10455013
219. re289: RSK => RSK2 (phosphorylated, phosphorylated) [default]
   possible catalyst: active_br_PDK1 (phosphorylated)
   active PDK1: PMID: 10411321
220. re290: RSK2 (phosphorylated, phosphorylated) [default] => active_br_RSK2 (phosphorylated, phosphorylated, phosphorylated, phosphorylated, phosphorylated)
   catalyst: active_br_ERK1 (phosphorylated, phosphorylated) [default] (s163)
   active ERK1/2: PMID: 10411321
221. re291: cyt._br_Ca_super_2+ => actin_br_reorganization
222. re292 (transport): _beta_2-chimaerin => pl.m._beta_ 2-chimaerin
   catalysts: DAG, phosphatidic_br_acid
   DAG: PMID: 12877655 PMID: 12727851 phosphatidic acid: PMID: 128777655 PMID: 12727851